Pathway: 5-phospho-alpha-D-ribose 1-diphosphate biosynthesis
Organism: Coxiella burnetii (strain RSA 493 / Nine Mile phase I)

Class: Metabolic intermediate biosynthesis

Sub-pathway: 5-phospho-alpha-D-ribose 1-diphosphate from D-ribose 5-phosphate (route I)
Step 1 of 1: Ribose-phosphate pyrophosphokinase, gene prs (CBU_1830), UniProt Q83AQ1, EC 2.7.6.1
  D-ribose 5-phosphate + ATP = 5-phospho-alpha-D-ribose 1-diphosphate + AMP + H(+) [RHEA:15609]
  Cofactors: Mg(2+)
  Location: Cytoplasm
  Evidence for the pathway: by sequence model
